MNXR122023: reaction in the MetaNetX namespace

Reaction: phytyl phosphate + a nucleoside triphosphate = a nucleoside diphosphate + phytyl diphosphate
Mass and charge balanced.
Compounds:
- phytyl phosphate (MNXM12689; chebi:75483), C20H39O4P, charge -2, SMILES C/C(=C\COP(=O)([O-])[O-])CCC[C@H](C)CCC[C@H](C)CCCC(C)C
- a nucleoside triphosphate (MNXM729014; metacycM:Nucleoside-Triphosphates), C5H7O12P3*2, charge -4, SMILES [*][C@@H]1[C@H](O)[C@@H](COP(=O)([O-])OP(=O)([O-])OP(=O)([O-])[O-])O[C@H]1[*]
- a nucleoside diphosphate (MNXM735701; metacycM:Nucleoside-Diphosphates), C5H7O9P2*2, charge -3, SMILES [*][C@@H]1[C@H](O)[C@@H](COP(=O)([O-])OP(=O)([O-])[O-])O[C@H]1[*]
- phytyl diphosphate (MNXM741281; chebi:75434), C20H39O7P2, charge -3, SMILES C/C(=C\COP(=O)([O-])OP(=O)([O-])[O-])CCC[C@H](C)CCC[C@H](C)CCCC(C)C
EC numbers: 2.7.4

The same reaction in each source database:
- MetaCyc RXN-7763: phytyl monophosphate + a nucleoside triphosphate => phytyl diphosphate + a nucleoside diphosphate
